Organism: Homo sapiens
Source: ICELLNET, subfamily

Members (13):
1. CSF1, CSF1R, FLT3, FLT3LG, IL34, KIT, KITLG, PDGFA, PDGFB, PDGFC, PDGFD, PDGFRA, PDGFRB

Category: RTK